galactoside alpha-1,3-fucosyltransferase 7
KEGG ortholog K07635
Symbol: FUT7
EC: 2.4.1.-

Reactions catalysed:
- GDP-L-fucose + Sialyl-3-paragloboside <=> GDP + IV3NeuAc,III3Fuc-nLc4Cer (R06075)

Pathways:
- Glycosphingolipid biosynthesis - lacto and neolacto series (map00601)
- Metabolic pathways (map01100)

Functional classification:
- KEGG Orthology (KO) > Brite Hierarchies > Protein families: metabolism > Glycosyltransferases
- Glycosyltransferases > Glycan extension > Lewis blood group
- Glycosyltransferase reactions [br08203.html] > Fucosyltransferase reactions

Genes in model organisms:
- Homo sapiens (human): FUT7
- Mus musculus (house mouse): Fut7
- Rattus norvegicus (rat): Fut7
- Danio rerio (zebrafish): zmp:0000001132, fut7

Cross-references:
- GO: 0046920
- CAZy: GT10

References:
- Natsuka S et al. Molecular cloning of a cDNA encoding a novel human leukocyte alpha-1,3-fucosyltransferase capable of synthesizing the sialyl Lewis x determinant. J Biol Chem 269:16789-94 (1994) PMID:8207002
